phosphopantothenate biosynthesis I

Organism: Arabidopsis thaliana
Source: AraCyc 15.0

Identifier: PANTO-PWY
Synonyms: vitamin B5 biosynthesis
Pathway class: Phosphopantothenate Biosynthesis
Linked pathways: (R)-pantothenate -> coenzyme A biosynthesis I; L-valine -> L-valine biosynthesis
Evidence: experimental

Summary:
Pantothenate (vitamin B5) is the universal precursor for the synthesis of the 4'-phosphopantetheine moiety of coenzyme A and acyl carrier protein. Only plants and microorganisms can synthesize pantothenate de novo. In contrast to the bacterial biosynthesis of pantothenate (phosphopantothenate biosynthesis I), plant pathways for pantothenate formation are incomplete. Feeding studies in Pisum sativum leaf discs support the existence of a similar biosynthesis pathway of pantothenate via pantoate: when fed with [14C]valine, the radiolabel was incorporated into α-oxoisovalerate, oxopantoate and pantoate. A number of enzymes involved in pantothenate biosynthesis have recently been studied in Arabidopsis through complementation experiments using E.coli pantothenate biosynthetic mutants [PMID 14675432]. The origin of plant β-alanine is uncertain but appears to be different from that of bacteria which synthesize it from L-aspartate. Instead plants seem to produce β-alanine from a variety of other sources, like polyamines, uracil and propionate (see β-alanine biosynthesis II).

Reactions in order:
1. a 5,10-methylenetetrahydrofolate + 3-methyl-2-oxobutanoate + H2O => 2-dehydropantoate + a tetrahydrofolate (EC 2.1.2.11; 3-CH3-2-OXOBUTANOATE-OH-CH3-XFER-RXN)
   enzyme: ketopantoate hydroxymethyltransferase, encoded by PANB1 (AT2G46110.1), PANB2 (AT3G61530.1); evidence: computational, experimental, PMID 14675432
2. H+ + 2-dehydropantoate + NADPH => (R)-pantoate + NADP+ (EC 1.1.1.169; 2-DEHYDROPANTOATE-REDUCT-RXN)
   enzyme: 2-dehydropantoate 2-reductase, encoded by AT5G34780.1; evidence: author statement, PMID 14675432
3. β-alanine + (R)-pantoate + ATP => H+ + (R)-pantothenate + diphosphate + AMP (EC 6.3.2.1; PANTOATE-BETA-ALANINE-LIG-RXN)
   enzyme: pantoate:β-alanine ligase, encoded by PANC (AT5G48840.1); evidence: computational, experimental, PMID 14675432
4. (R)-pantothenate + ATP => H+ + (R)-4'-phosphopantothenate + ADP (EC 2.7.1.33; PANTOTHENATE-KIN-RXN)
   enzyme: pantothenate kinase, encoded by AT4G32180.1; evidence: computational, experimental, PMID 16897480
   enzyme: pantothenate kinase 1, encoded by AtCoaA (AT1G60440.1); evidence: experimental, PMID 12860978. Note: The cDNA encoding the pantothenate kinase, the first committed step in the CoA biosynthesis, was isolated from Arabidopsis thaliana and recombinant expressed in E. coli. The molecular function was shown to phosphorylate pantothenate to form 4'-phosphopantothenate [PMID 12860978].

Genes (6): KPHMT1, PANB2, AT5G34780, PANC, PANK2, PANK1
